hp26695 (BioModels MODEL2404260001): D-Alanine metabolism
Organism: an unnamed organism
2 reactions and 2 genes.
The model assigns no subsystems; reactions are grouped by the KEGG pathway of their KEGG reaction, so a group may be only a fragment of its pathway.

- L-Alanine <-> D-Alanine in the cytosol. Alanine racemase (EC 5.1.1.1), encoded by alr. KEGG R00401.
- 2 D-Alanine + ATP C10H12N5O13P3 <-> D-Alanyl-D-alanine + ADP C10H12N5O10P2 + H+ + Phosphate in the cytosol. D-alanine-D-alanine ligase (reversible) (EC 6.3.2.4), encoded by ddl. KEGG R01150.